Organism: Bacteria and Archaea
Source: COG database 2024

Orthologous groups:
- IlvB: Acetolactate synthase large subunit or other thiamine pyrophosphate-requiring enzyme (COG0028; category amino acid transport and metabolism, coenzyme transport and metabolism; PDB 1BFD)
- IlvC: Ketol-acid reductoisomerase (COG0059; category amino acid transport and metabolism, coenzyme transport and metabolism; PDB 1NP3)
- LeuC: Homoaconitase/3-isopropylmalate dehydratase large subunit (COG0065; category amino acid transport and metabolism; PDB 4KP1)
- LeuD: 3-isopropylmalate dehydratase small subunit (COG0066; category amino acid transport and metabolism; PDB 3Q3W)
- IlvE: Branched-chain amino acid aminotransferase/4-amino-4-deoxychorismate lyase (COG0115; category amino acid transport and metabolism, coenzyme transport and metabolism; PDB 1A3G)
- LeuA: Isopropylmalate/homocitrate/citramalate synthases (COG0119; category amino acid transport and metabolism; PDB 4JN6)
- IlvD: Dihydroxyacid dehydratase/phosphogluconate dehydratase (COG0129; category amino acid transport and metabolism, carbohydrate transport and metabolism; PDB 2GP4)
- AspB: Aspartate/methionine/tyrosine aminotransferase (COG0436; category amino acid transport and metabolism; PDB 2O0R)
- IlvH: Acetolactate synthase, small subunit (COG0440; category amino acid transport and metabolism; PDB 2F1F)
- IlvA: Threonine deaminase (COG1171; category amino acid transport and metabolism; PDB 3IAU)
- TyrB: Aspartate/aromatic aminotransferase (COG1448; category amino acid transport and metabolism; PDB 1AAM)

Pathway or functional system: Isoleucine, leucine, valine biosynthesis
